Curated chemical-gene interactions, Comparative Toxicogenomics Database
Organism: Mus musculus

The compound results in increased expression of mRNA:
- Hmox1, Nqo1 (PMID 31342299)

The compound results in increased expression of protein:
- Hmox1, Nqo1 (PMID 31342299)

The compound results in increased phosphorylation of protein:
- Akt1 (PMID 30952838)

Interactions in context:
- AKT1 protein affects the reaction [the compound inhibits the reaction [Dibutyl Phthalate results in decreased expression of BCL2 protein]] (PMID 30952838)
- AKT1 protein affects the reaction [the compound inhibits the reaction [Dibutyl Phthalate results in decreased phosphorylation of MTOR protein]] (PMID 30952838)
- AKT1 protein affects the reaction [the compound inhibits the reaction [Dibutyl Phthalate results in increased cleavage of CASP3 protein]] (PMID 30952838)
- AKT1 protein affects the reaction [the compound inhibits the reaction [Dibutyl Phthalate results in increased expression of BAX protein]] (PMID 30952838)
- AKT1 protein affects the reaction [the compound inhibits the reaction [Dibutyl Phthalate results in increased expression of H2AX protein]] (PMID 30952838)
- the compound affects the reaction [Diethylhexyl Phthalate affects the phosphorylation of AKT1 protein] (PMID 35259346)
- the compound inhibits the reaction [decamethrin results in decreased phosphorylation of AKT1 protein] (PMID 31841155)
- the compound inhibits the reaction [Dibutyl Phthalate results in decreased phosphorylation of AKT1 protein] (PMID 30952838)
- MK 2206 inhibits the reaction [the compound inhibits the reaction [Dibutyl Phthalate results in decreased phosphorylation of AKT1 protein]] (PMID 30952838)
- the compound inhibits the reaction [Dibutyl Phthalate results in increased expression of BAX protein] (PMID 30952838)
- MK 2206 inhibits the reaction [the compound inhibits the reaction [Dibutyl Phthalate results in increased expression of BAX protein]] (PMID 30952838)
- the compound inhibits the reaction [Dibutyl Phthalate results in decreased expression of BCL2 protein] (PMID 30952838)
- MK 2206 inhibits the reaction [the compound inhibits the reaction [Dibutyl Phthalate results in decreased expression of BCL2 protein]] (PMID 30952838)
- the compound inhibits the reaction [Dibutyl Phthalate results in increased cleavage of CASP3 protein] (PMID 30952838)
- MK 2206 inhibits the reaction [the compound inhibits the reaction [Dibutyl Phthalate results in increased cleavage of CASP3 protein]] (PMID 30952838)
- [the compound co-treated with Diethylhexyl Phthalate] results in increased expression of CYP11A1 mRNA (PMID 35259346)
- the compound inhibits the reaction [Diethylhexyl Phthalate results in decreased expression of CYP11A1 protein] (PMID 35259346)
- the compound inhibits the reaction [Dibutyl Phthalate results in increased expression of H2AX protein] (PMID 30952838)
- MK 2206 inhibits the reaction [the compound inhibits the reaction [Dibutyl Phthalate results in increased expression of H2AX protein]] (PMID 30952838)
- the compound inhibits the reaction [Diethylhexyl Phthalate results in decreased expression of HSD3B mRNA] (PMID 35259346)
- the compound inhibits the reaction [Diethylhexyl Phthalate results in decreased expression of HSD3B protein] (PMID 35259346)
- the compound inhibits the reaction [Dibutyl Phthalate results in decreased phosphorylation of MTOR protein] (PMID 30952838)
- MK 2206 inhibits the reaction [the compound inhibits the reaction [Dibutyl Phthalate results in decreased phosphorylation of MTOR protein]] (PMID 30952838)

Effects on cell and tissue processes:
- the compound results in increased activation of protein kinase B activity, in Dopaminergic Neurons, Cells, Cultured (PMID 31342299)
- the compound results in increased activation of protein kinase B activity, in Muscle Fibers, Skeletal, Cell Line (PMID 32184170)
- AKT1 protein affects the reaction [the compound inhibits the reaction [Dibutyl Phthalate results in increased apoptotic process]], in Spermatocytes, Cell Line, Transformed (PMID 30952838)
- the compound inhibits the reaction [Dibutyl Phthalate results in increased apoptotic process], in Spermatocytes, Cell Line, Transformed (PMID 30952838)
- the compound inhibits the reaction [Dibutyl Phthalate results in increased apoptotic process], in Testis (PMID 30952838)
- MK 2206 inhibits the reaction [the compound inhibits the reaction [Dibutyl Phthalate results in increased apoptotic process]], in Spermatocytes, Cell Line, Transformed (PMID 30952838)
- MK 2206 inhibits the reaction [the compound inhibits the reaction [Dibutyl Phthalate results in increased apoptotic process]], in Testis (PMID 30952838)
- AKT1 protein affects the reaction [the compound inhibits the reaction [Dibutyl Phthalate results in decreased cell population proliferation]], in Spermatocytes, Cell Line, Transformed (PMID 30952838)
- the compound inhibits the reaction [Dibutyl Phthalate results in decreased cell population proliferation], in Spermatocytes, Cell Line, Transformed (PMID 30952838)
- the compound inhibits the reaction [Dibutyl Phthalate results in decreased cell population proliferation], in Testis (PMID 30952838)
- MK 2206 inhibits the reaction [the compound inhibits the reaction [Dibutyl Phthalate results in decreased cell population proliferation]], in Spermatocytes, Cell Line, Transformed (PMID 30952838)
- MK 2206 inhibits the reaction [the compound inhibits the reaction [Dibutyl Phthalate results in decreased cell population proliferation]], in Testis (PMID 30952838)
- AKT1 protein affects the reaction [the compound inhibits the reaction [Dibutyl Phthalate results in decreased cellular metabolic process]], in Spermatocytes, Cell Line, Transformed (PMID 30952838)
- the compound inhibits the reaction [Dibutyl Phthalate results in decreased cellular metabolic process], in Spermatocytes, Cell Line, Transformed (PMID 30952838)
- MK 2206 inhibits the reaction [the compound inhibits the reaction [Dibutyl Phthalate results in decreased cellular metabolic process]], in Spermatocytes, Cell Line, Transformed (PMID 30952838)
- AKT1 protein affects the reaction [the compound inhibits the reaction [[Dibutyl Phthalate results in increased DNA modification] which results in increased abundance of 8-Hydroxy-2'-Deoxyguanosine]], in Spermatocytes, Cell Line, Transformed (PMID 30952838)
- the compound inhibits the reaction [[Dibutyl Phthalate results in increased DNA modification] which results in increased abundance of 8-Hydroxy-2'-Deoxyguanosine], in Spermatocytes, Cell Line, Transformed (PMID 30952838)
- the compound inhibits the reaction [[Dibutyl Phthalate results in increased DNA modification] which results in increased abundance of 8-Hydroxy-2'-Deoxyguanosine], in Testis (PMID 30952838)
- MK 2206 inhibits the reaction [the compound inhibits the reaction [[Dibutyl Phthalate results in increased DNA modification] which results in increased abundance of 8-Hydroxy-2'-Deoxyguanosine]], in Spermatocytes, Cell Line, Transformed (PMID 30952838)
- MK 2206 inhibits the reaction [the compound inhibits the reaction [[Dibutyl Phthalate results in increased DNA modification] which results in increased abundance of 8-Hydroxy-2'-Deoxyguanosine]], in Testis (PMID 30952838)
- the compound inhibits the reaction [1-Methyl-4-phenylpyridinium results in increased lipid oxidation], in Dopaminergic Neurons, Cells, Cultured (PMID 31342299)
- the compound inhibits the reaction [[1-Methyl-4-phenylpyridinium results in increased lipid oxidation] which results in increased abundance of Thiobarbituric Acid Reactive Substances], in Dopaminergic Neurons, Cells, Cultured (PMID 31342299)
- the compound inhibits the reaction [Rotenone results in increased lipid oxidation], in Dopaminergic Neurons, Cells, Cultured (PMID 31342299)
- the compound inhibits the reaction [[Rotenone results in increased lipid oxidation] which results in increased abundance of Thiobarbituric Acid Reactive Substances], in Dopaminergic Neurons, Cells, Cultured (PMID 31342299)
- the compound inhibits the reaction [Dibutyl Phthalate affects male gonad development], in Testis (PMID 30952838)
- MK 2206 inhibits the reaction [the compound inhibits the reaction [Dibutyl Phthalate affects male gonad development]], in Testis (PMID 30952838)
- the compound inhibits the reaction [1-Methyl-4-phenylpyridinium results in increased mitochondrial depolarization], in Dopaminergic Neurons, Cells, Cultured (PMID 31342299)
- the compound inhibits the reaction [Rotenone results in increased mitochondrial depolarization], in Dopaminergic Neurons, Cells, Cultured (PMID 31342299)
- 2-(4-morpholinyl)-8-phenyl-4H-1-benzopyran-4-one inhibits the reaction [the compound inhibits the reaction [1-Methyl-4-phenylpyridinium results in increased negative regulation of cell population proliferation]], in Dopaminergic Neurons, Cells, Cultured (PMID 31342299)
- the compound inhibits the reaction [1-Methyl-4-phenylpyridinium results in increased negative regulation of cell population proliferation], in Dopaminergic Neurons, Cells, Cultured (PMID 31342299)
- the compound inhibits the reaction [Rotenone results in increased negative regulation of cell population proliferation], in Dopaminergic Neurons, Cells, Cultured (PMID 31342299)
- MK 2206 inhibits the reaction [the compound inhibits the reaction [1-Methyl-4-phenylpyridinium results in increased negative regulation of cell population proliferation]], in Dopaminergic Neurons, Cells, Cultured (PMID 31342299)
- the compound inhibits the reaction [1-Methyl-4-phenylpyridinium results in increased positive regulation of apoptotic process], in Dopaminergic Neurons, Cells, Cultured (PMID 31342299)
- the compound inhibits the reaction [Rotenone results in increased positive regulation of apoptotic process], in Dopaminergic Neurons, Cells, Cultured (PMID 31342299)
- the compound inhibits the reaction [1-Methyl-4-phenylpyridinium results in increased positive regulation of cytolysis], in Dopaminergic Neurons, Cells, Cultured (PMID 31342299)
- the compound inhibits the reaction [Rotenone results in increased positive regulation of cytolysis], in Dopaminergic Neurons, Cells, Cultured (PMID 31342299)
- the compound inhibits the reaction [1-Methyl-4-phenylpyridinium results in increased positive regulation of reactive oxygen species biosynthetic process], in Dopaminergic Neurons, Cells, Cultured (PMID 31342299)
- the compound inhibits the reaction [Rotenone results in increased positive regulation of reactive oxygen species biosynthetic process], in Dopaminergic Neurons, Cells, Cultured (PMID 31342299)
- the compound inhibits the reaction [[Dibutyl Phthalate affects spermatogenesis] which results in decreased sperm motility], in Testis (PMID 30952838)
- MK 2206 inhibits the reaction [the compound inhibits the reaction [[Dibutyl Phthalate affects spermatogenesis] which results in decreased sperm motility]], in Testis (PMID 30952838)
- the compound inhibits the reaction [Dibutyl Phthalate results in decreased sperm motility], in Testis (PMID 30952838)
- MK 2206 inhibits the reaction [the compound inhibits the reaction [Dibutyl Phthalate results in decreased sperm motility]], in Testis (PMID 30952838)
- the compound inhibits the reaction [[Diethylhexyl Phthalate affects testosterone secretion] which results in decreased secretion of Testosterone], in Leydig Cells, Cells, Cultured (PMID 35259346)

Compound: AKT activator SC79 (MeSH C000614067)
